A human disease entry

Genes:
  (PTHS) TCF4 (transcription factor 4)
  (PTHSL1) CNTNAP2 (contactin associated protein 2)
  (PTHSL2) NRXN1 (neurexin 1)

Pathways:
  Cell adhesion molecule (CAM) interaction (hsa04514)
  IGSF CAM signaling (hsa04517)

Networks:
  Neuroactive ligand signaling (nt06544)
  IgSF CAM signaling (nt06546)

Name of this disease: Pitt-Hopkins syndrome
KEGG disease H00756
Category: Congenital malformation

Pitt-Hopkins Syndrome (PTHS) is a rare disorder of severe mental retardation. Facial dysmorphism include a beaked nose, flared nostrils, and a wide mouth with a 'cupid's-bow' shaped upper lip. A particular breathing pattern is characteristic of PTHS. The defective gene is TCF4 in PTHS, and in patients who show severe mental retardation and other features resembling PTHS have mutations in CNTNAP2 and Neurexin I.

Subgroups:
  Pitt-Hopkins like syndrome (PTHSL)

Classification:
  Human diseases in ICD-11 classification > 20 Developmental anomalies > Multiple developmental anomalies or syndromes > LD2F  Syndromes with multiple structural anomalies, without predominant body system involvement
  Pathway-based classification of diseases > Signal transduction > nt06544  Neuroactive ligand signaling
  Pathway-based classification of diseases > Cellular processes > nt06546  IgSF CAM signaling

Cross-references:
  ICD-11: LD2F.1Y
  MeSH: C537403
  OMIM: 610954 610042 614325

References:
  Van Balkom ID et al. Mental retardation, "coarse" face, and hyperbreathing: confirmation of the Pitt-Hopkins syndrome. PMID:9475596
  Taddeucci G et al. Pitt-Hopkins syndrome: report of a case with a TCF4 gene mutation. Ital J Pediatr 36:12 (2010) PMID:20205897 [TCF4]
  Smogavec M et al. Eight further individuals with intellectual disability and epilepsy carrying bi-allelic CNTNAP2 aberrations allow delineation of the mutational and phenotypic spectrum. J Med Genet 53:820-827 (2016) PMID:27439707 [CNTNAP2]
  Zweier C et al. CNTNAP2 and NRXN1 are mutated in autosomal-recessive Pitt-Hopkins-like mental retardation and determine the level of a common synaptic protein in Drosophila. Am J Hum Genet 85:655-66 (2009) PMID:19896112 [CNTNAP2 and NRXN1]
